Reaction: NAD(P) + 4-acetoxyphenol + H2O = NAD(P)H + 4'-hydroxyacetophenone + O2
Not balanced or not checked.
Compounds:
- NAD(P) (MNXM137; metacycM:NAD-P-OR-NOP), C21H25N7O14P2*, charge -1, SMILES [*]O[C@@H]1[C@H](O)[C@@H](COP(=O)([O-])OP(=O)([O-])OC[C@H]2O[C@@H]([N+]3=CC=CC(C(N)=O)=C3)[C@H](O)[C@@H]2O)O[C@H]1N1C=NC2=C(N)N=CN=C21
- 4-acetoxyphenol (MNXM735207; chebi:31128), C8H8O3, charge 0, SMILES CC(=O)OC1=CC=C(O)C=C1
- H2O (WATER; mnx:WATER), H2O, charge 0, SMILES [H]O[H]
- NAD(P)H (MNXM162231; metacycM:NADH-P-OR-NOP), C21H26N7O14P2*, charge -2, SMILES [*]O[C@@H]1[C@H](O)[C@@H](COP(=O)([O-])OP(=O)([O-])OC[C@H]2O[C@@H](N3C=CCC(C(N)=O)=C3)[C@H](O)[C@@H]2O)O[C@H]1N1C=NC2=C1N=CN=C2N
- 4'-hydroxyacetophenone (MNXM2614; chebi:28032), C8H8O2, charge 0, SMILES CC(=O)C1=CC=C(O)C=C1
- O2 (MNXM735438; chebi:15379), O2, charge 0, SMILES O=O

The same reaction in each source database:
- MetaCyc: 4-hydroxyacetophenone + NAD(P)H + dioxygen + H+ => 4-acetoxyphenol + NAD(P)+ + H2O

Names: 4-hydroxyacetophenone monooxygenase
EC numbers: 1.14.13.84 (4-hydroxyacetophenone monooxygenase)
Source identifiers: MetaCyc 1.14.13.84-RXN
MetaNetX MNXR139907
